Kinetic measurements of one enzymatic reaction
Homo sapiens: beta-glucosidase (EC 3.2.1.21), GBA3 (Q9H227). Source: Purification and characterization of a cytosolic broad specificity beta-glucosidase from human liver (PMID 6796580).
  forward direction; tissue liver; rate law Michaelis-Menten; pH 5.5, 37 °C; Km(4-Methylumbelliferyl-beta-D-fucopyranoside) 3.4e-05 M, concentration(4-Methylumbelliferyl-beta-D-fucopyranoside) 1.25e-05 to 0.0012 M, Vmax 3.556e-05 mol s^-1 g^-1

Reaction: H2O + 4-Methylumbelliferyl-beta-D-fucopyranoside <-> beta-D-Fucose + 4-Methylumbelliferone (SABIO-RK)